Mir19b-1 (MGI:MGI:3629917)
Organism: Mus musculus
Type: Gene Ontology causal activity model

Annotated activities:
- Mir19b-1 acts causally upstream of or within pre-B cell differentiation [genetic interaction: PMID 18329372]
- Mir19b-1 acts causally upstream of or within negative regulation of B cell apoptotic process [genetic interaction: PMID 18329372]
- Mir19b-1 acts causally upstream of or within cellular response to leukemia inhibitory factor [expression pattern: PMID 20439489]
- Mir19b-1 acts causally upstream of or within ventricular septum morphogenesis [genetic interaction: PMID 18329372]
- Mir19b-1 acts causally upstream of or within lung development [genetic interaction: PMID 18329372]
- Mir19b-1 acts causally upstream of or within negative regulation of apoptotic process [genetic interaction: PMID 18329372]
- Mir19b-1 acts causally upstream of or within ossification [direct assay: PMID 25751060]
- Mir19b-1 acts causally upstream of or within spinal cord motor neuron differentiation [genetic interaction: PMID 21741442]
- Mir19b-1 acts causally upstream of or within response to bacterium [expression pattern: PMID 24205035]
- Mir19b-1 acts causally upstream of or within in utero embryonic development [genetic interaction: PMID 18329372]
- Mir19b-1 acts causally upstream of or within long-term synaptic potentiation [expression pattern: PMID 25858512]
Other statements:
- Mir19b-1 (part of RISC complex) [direct assay: PMID 23185045]